Dibenzothiophene (cpd21358) in ModelSEED biochemistry

formula C12H8S, charge 0, mass 184.0; SMILES c1ccc2c(c1)sc1ccccc12; InChIKey IYYZUPMFVPLQIF-UHFFFAOYSA-N

Synonyms: 9-thiafluorene; DBT; [1,1'-biphenyl]-2,2'-diyl sulfide; alpha-thiafluorene; dibenzo[b,d]thiophene; diphenylene sulfide

KEGG C20125; MetaCyc CPD-942; ChEBI 23681

Consumed in:
- NADH + O2 + H+ + Dibenzothiophene => H2O + NAD + DBTO (rxn24135, EC 1.14.13.-)
- O2 + FMNH2 + Dibenzothiophene => H2O + FMN + DBTO (rxn41663)
- 2 O2 + 2 FMNH2 + Dibenzothiophene => 2 H2O + 2 FMN + DBTO2 (rxn46929, EC 1.14.14.21)